Pentose phosphate pathway in Acinetobacter baumannii ATCC 17978
Subsystem of iACB23LX: Novel high-quality model of A. baumannii ATCC 17978 (BioModels MODEL2309120001), a genome-scale metabolic model of Acinetobacter baumannii ATCC 17978. It holds 16 reactions and 17 genes.

reaction | equation | compartment | EC | gene rule | PMID
2DGLCNRy: 2-dehydro-D-gluconate reductase (NADPH) | 2-Dehydro-D-gluconate + H+ + Nicotinamide adenine dinucleotide phosphate - reduced -> D-Gluconate + Nicotinamide adenine dinucleotide phosphate | cytosol | 1.1.1.215 | YP_001085273.1 | -
GNK: Gluconokinase | ATP + D-Gluconate -> 6-Phospho-D-gluconate + ADP + H+ | cytosol | 2.7.1.12 | YP_001083543.1 | -
EDD: 6-phosphogluconate dehydratase | 6-Phospho-D-gluconate -> 2-Dehydro-3-deoxy-D-gluconate 6-phosphate + H2O | cytosol | 4.2.1.12 | YP_001083540.1 | -
EDA: 2-dehydro-3-deoxy-phosphogluconate aldolase | 2-Dehydro-3-deoxy-D-gluconate 6-phosphate -> Glyceraldehyde 3-phosphate + Pyruvate | cytosol | 4.1.2.14, 4.1.2.55 | YP_001083541.1 | -
TALA: Transaldolase | Glyceraldehyde 3-phosphate + Sedoheptulose 7-phosphate <-> D-Erythrose 4-phosphate + D-Fructose 6-phosphate | cytosol | 2.2.1.2 | YP_001085094.1 | -
TKT2: Transketolase | D-Erythrose 4-phosphate + D-Xylulose 5-phosphate <-> D-Fructose 6-phosphate + Glyceraldehyde 3-phosphate | cytosol | 2.2.1.1 | YP_001084549.1 or (YP_001084003.1 and YP_001084004.1) | -
TKT1: Transketolase | Alpha-D-Ribose 5-phosphate + D-Xylulose 5-phosphate <-> Glyceraldehyde 3-phosphate + Sedoheptulose 7-phosphate | cytosol | 2.2.1.1 | YP_001084549.1 or (YP_001084003.1 and YP_001084004.1) | -
PGLCNDH: Phosphogluconate 2 dehydrogenase | 6-Phospho-2-dehydro-D-gluconate + Nicotinamide adenine dinucleotide phosphate - reduced + H+ <-> 6-Phospho-D-gluconate + Nicotinamide adenine dinucleotide phosphate | cytosol | 1.1.1.43 | YP_001085273.1 | -
2DHGLCK: Dehydrogluconokinase | 2-Dehydro-D-gluconate + ATP -> H+ + 6-Phospho-2-dehydro-D-gluconate + ADP | cytosol | 2.7.1.13 | - | -
DRBK: Deoxyribokinase | ATP + Deoxyribose -> 2-Deoxy-D-ribose 5-phosphate + ADP + H+ | cytosol | 2.7.1.15 | YP_001084951.1 | -
G6PI: Glucose 6 phosphate isomerase | D-Glucose 6-phosphate <-> Beta D glucose 6 phosphate | cytosol | 5.1.3.15, 5.3.1.9 | YP_001083161.1 | -
PGL: 6-phosphogluconolactonase | 6-phospho-D-glucono-1,5-lactone + H2O -> 6-Phospho-D-gluconate + H+ | cytosol | 3.1.1.31 | YP_001085081.1 | -
PPM: Phosphopentomutase | Alpha-D-Ribose 1-phosphate <-> Alpha-D-Ribose 5-phosphate | cytosol | 5.4.2.2, 5.4.2.7 | YP_001083163.1 or YP_001083921.1 | -
PRPPS: Phosphoribosylpyrophosphate synthetase | ATP + Alpha-D-Ribose 5-phosphate <-> AMP + H+ + 5-Phospho-alpha-D-ribose 1-diphosphate | cytosol | 2.7.6.1 | YP_001083869.1 or YP_001084810.1 | -
RPI: Ribose-5-phosphate isomerase | Alpha-D-Ribose 5-phosphate <-> D-Ribulose 5-phosphate | cytosol | 5.3.1.6 | YP_001084944.1 | -
RPE: Ribulose 5-phosphate 3-epimerase | D-Ribulose 5-phosphate <-> D-Xylulose 5-phosphate | cytosol | 5.1.3.1 | YP_001083751.1 | -